Relations between molecules in a Homo sapiens pathway from PathBank.
Pathway Commons derived these pairs by rule from the database's reactions. Any PMIDs belong to those reactions, and may not test the pair.

- ACAT1 catalyses a step that precedes the step catalysed by ACAT2 [PMID 5725512, 15733928, 17371050]; HMGCS2 [PMID 676035, 3709573, 5725512, 7893153, 11479731, 17371050].
- ACAT2 catalyses a step that precedes the step catalysed by ACAT1 [PMID 5725512, 15733928, 17371050]; HMGCS2 [PMID 1358203, 7893153, 15733928].
- CYP51A1 catalyses a step that precedes the step catalysed by TM7SF2 [PMID 2007571, 3771545, 8619637, 11969204, 12618959, 16784888 and 1 more].
- DHCR24 catalyses a step that precedes the step catalysed by CYP51A1, MSMO1; EBP [PMID 10391218, 10391219, 11519011, 14404284, 17984220, 19520779 and 2 more]; SC5D [PMID 3037232, 10344195, 10786622, 11519011, 12189593, 17984220 and 2 more].
- EBP catalyses a step that precedes the step catalysed by DHCR24 [PMID 3037232, 9894009, 10391219, 11519011, 12133002, 17984220 and 2 more]; SC5D [PMID 2422166, 3997841, 9291139, 9894009, 10344195, 10391218 and 8 more].
- FDFT1 catalyses a step that precedes the step catalysed by SQLE [PMID 7864626, 10666321, 10896663].
- FDPS catalyses a step that precedes the step catalysed by GGPS1 [PMID 7295734, 9741684, 10026212, 16684881, 16698791, 33246356].
- GGPS1 catalyses a step that precedes the step catalysed by FDPS [PMID 7295734, 9741684, 10026212, 16684881, 16698791, 33246356].
- HMGCS2 catalyses a step that precedes the step catalysed by ACAT1 [PMID 676035, 3709573, 5725512, 7893153, 11479731, 17371050]; ACAT2 [PMID 1358203, 7893153, 15733928].
- LSS catalyses a step that precedes the step catalysed by CYP51A1 [PMID 2007571, 3771545, 5918048, 8593458, 8619637, 11969204 and 2 more]; DHCR24 [PMID 1577721, 3356951, 3746668, 5918048, 8593458, 14404284 and 3 more].
- MSMO1 catalyses a step that precedes the step catalysed by NSDHL [PMID 240818, 4401584, 7228857, 8663358, 10710235, 12829805 and 1 more].
- MVD catalyses a step that precedes the step catalysed by FDPS [PMID 7295734, 8188698, 8626466, 9741684, 10026212, 16684881 and 2 more]; GGPS1 [PMID 6833883, 8626466, 9741684, 10026212, 16684881, 16698791 and 6 more].
- NSDHL catalyses a step that precedes the step catalysed by HSD17B7 [PMID 4401584, 10710235, 11969204, 12829805, 14506130].
- SC5D catalyses a step that precedes the step catalysed by DHCR24, EBP.
- SQLE catalyses a step that precedes the step catalysed by LSS [PMID 5918048, 8593458, 10666321, 14766201].
- TM7SF2 catalyses a step that precedes the step catalysed by DHCR24; MSMO1 [PMID 16784888].
- 4a-Carboxy-4b-methyl-5a-cholesta-8,24-dien-3b-ol is consumed under control of NSDHL.
- Coenzyme A is consumed under control of ACAT1, ACAT2.
- Each of acetoacetyl-CoA, acetyl-CoA is consumed under control of ACAT1, ACAT2, HMGCS2.
- water is consumed under control of HMGCS2.
- squalene is consumed under control of SQLE [PMID 10666321].
- (S)-2,3-epoxysqualene is consumed under control of LSS [PMID 5918048, 8593458, 14766201, 17925399, 17925400, 18830876 and 1 more].
- (3S)-3-hydroxy-3-methylglutaryl-CoA is consumed under control of HMGCR [PMID 2991281, 6833883, 17015489, 18216769].
- hexadecanoic acid is consumed under control of LIPA, SOAT1.
- (R)-5-diphosphomevalonic acid is consumed under control of MVD [PMID 6833883, 8188698, 8626466, 17015489, 18216769].
- prenyl diphosphate is consumed under control of FDPS, GGPS1 [PMID 9741684, 10026212, 16684881, 33246356]; IDI1.
- cholesterol is consumed under control of DHCR24, LIPA; SOAT1 [PMID 8049197, 8407899, 9020103, 9756920, 9857049, 10438503 and 4 more].
- 5alpha-cholesta-7,24-dien-3beta-ol is consumed under control of DHCR24 [PMID 3037232, 11519011, 17984220, 19520779, 19520780].
- lanosterol is consumed under control of CYP51A1 [PMID 2007571, 3771545, 8619637, 11969204, 18694951, 20149798]; DHCR24 [PMID 1577721, 3356951, 3746668, 14404284, 23050906, 24095826].
- isopentenyl diphosphate is consumed under control of FDPS, GGPS1, IDI1.
- 5alpha-cholest-7-en-3beta-ol is consumed under control of DHCR24; EBP [PMID 11111101]; SC5D [PMID 10344195, 10786622, 12189593, 12812989, 14404284, 26114596].
- geranyl diphosphate is consumed under control of FDPS, GGPS1 [PMID 9741684, 10026212, 16684881].
- 2-trans,6-trans-farnesyl diphosphate is consumed under control of FDFT1.
- (R)-5-phosphomevalonic acid is consumed under control of PMVK.
- desmosterol is consumed under control of DHCR24 [PMID 6833883, 11519011, 17015489, 17984220, 18216769, 19520779 and 2 more].
- cholesta-5,7-dien-3beta-ol is consumed under control of DHCR24, EBP, SC5D.
- 4,4-dimethyl-5alpha-cholesta-8,14,24-trien-3beta-ol is consumed under control of TM7SF2 [PMID 12618959, 16784888].
- zymosterol is consumed under control of DHCR24 [PMID 11519011, 14404284, 17984220, 19520779, 19520780, 26114596]; EBP [PMID 2422166, 9894009, 10391218, 10391219, 12133002].
- 14-demethyllanosterol is consumed under control of DHCR24, MSMO1.
- mevalonic acid is consumed under control of MVK [PMID 9392419].
- Each of 7-dehydrodesmosterol, 24,25-dihydrolanosterol is consumed under control of DHCR24.
- 3-Keto-4-methylzymosterol is consumed under control of HSD17B7.
- 4a-Carboxy-4b-methyl-5a-cholesta-8,24-dien-3b-ol is used to produce 3-Keto-4-methylzymosterol.
- Coenzyme A is used to produce acetyl-CoA.
- acetoacetyl-CoA is used to produce (3S)-3-hydroxy-3-methylglutaryl-CoA, Coenzyme A, acetyl-CoA.
- acetyl-CoA is used to produce (3S)-3-hydroxy-3-methylglutaryl-CoA, Coenzyme A, acetoacetyl-CoA.
- water is used to produce (3S)-3-hydroxy-3-methylglutaryl-CoA, Coenzyme A.
- squalene is used to produce (S)-2,3-epoxysqualene [PMID 1964954, 10666321].
- (S)-2,3-epoxysqualene is used to produce lanosterol [PMID 5918048, 8593458, 14766201, 17925399, 17925400, 18830876 and 1 more].
- (3S)-3-hydroxy-3-methylglutaryl-CoA is used to produce Coenzyme A, mevalonic acid.
- hexadecanoic acid is used to produce cholesteryl ester, water.
- (R)-5-diphosphomevalonic acid is used to produce isopentenyl diphosphate.
- prenyl diphosphate is used to produce isopentenyl diphosphate; geranyl diphosphate [PMID 9741684, 10026212, 16684881, 33246356].
- cholesterol is used to produce water; cholesteryl ester [PMID 4335615, 4340992, 8049197, 8407899, 9756920, 9829992 and 7 more]; desmosterol [PMID 11111101].
- 5alpha-cholesta-7,24-dien-3beta-ol is used to produce 5alpha-cholest-7-en-3beta-ol [PMID 7946524, 17984220, 19520779, 19520780]; 7-dehydrodesmosterol [PMID 3997841, 10344195, 12189593, 12812989].
- lanosterol is used to produce 4,4-dimethyl-5alpha-cholesta-8,14,24-trien-3beta-ol [PMID 2007571, 3771545, 7946524, 8619637, 10405341, 11111101 and 2 more]; 24,25-dihydrolanosterol [PMID 14404284, 23050906, 24095826]; formic acid.
- isopentenyl diphosphate is used to produce 2-trans,6-trans-farnesyl diphosphate, geranyl diphosphate, prenyl diphosphate.
- 5alpha-cholest-7-en-3beta-ol is used to produce 5alpha-cholesta-7,24-dien-3beta-ol [PMID 7946524]; 5alpha-cholest-8-en-3beta-ol [PMID 4475632, 5810070, 11111101, 12133002]; cholesta-5,7-dien-3beta-ol [PMID 10344195, 12189593, 12812989, 14404284, 26114596].
- geranyl diphosphate is used to produce 2-trans,6-trans-farnesyl diphosphate.
- 2-trans,6-trans-farnesyl diphosphate is used to produce squalene.
- (R)-5-phosphomevalonic acid is used to produce (R)-5-diphosphomevalonic acid.
- desmosterol is used to produce cholesterol [PMID 6833883, 11111101, 11519011, 17015489, 17984220, 18216769 and 2 more].
- cholesta-5,7-dien-3beta-ol is used to produce 5alpha-cholest-7-en-3beta-ol, 7-dehydrodesmosterol, 8-Dehydrocholesterol, calciol; cholesterol [PMID 9465114, 14404284, 15670717, 26114596].
- 4,4-dimethyl-5alpha-cholesta-8,14,24-trien-3beta-ol is used to produce 14-demethyllanosterol [PMID 7946524, 9878250, 11969204, 12618959, 16784888].
- zymosterol is used to produce 5alpha-cholesta-7,24-dien-3beta-ol [PMID 2422166, 10391218, 10391219]; 5alpha-cholest-8-en-3beta-ol [PMID 9291139, 9638657, 11519011, 12162789, 14404284, 17984220 and 3 more].
- 14-demethyllanosterol is used to produce 4a-Carboxy-4b-methyl-5a-cholesta-8,24-dien-3b-ol [PMID 6299366, 7430141, 14653780]; 4,4-Dimethyl-5a-cholesta-8-en-3b-ol.
- 4alpha-methylzymosterol is used to produce zymosterol [PMID 11108725].
- mevalonic acid is used to produce (R)-5-phosphomevalonic acid.
- 7-dehydrodesmosterol is used to produce desmosterol [PMID 9465114, 10329655, 11111101]; cholesta-5,7-dien-3beta-ol.
- 24,25-dihydrolanosterol is used to produce lanosterol.
- 3-Keto-4-methylzymosterol is used to produce 4alpha-methylzymosterol.
- Each of ACAT1, ACAT2 controls production of Coenzyme A, acetoacetyl-CoA, acetyl-CoA.
- CYP51A1 controls production of 4,4-dimethyl-5alpha-cholesta-8,14,24-trien-3beta-ol [PMID 2007571, 3771545, 8619637, 11969204, 20149798]; formic acid.
- DHCR24 controls production of 4,4-Dimethyl-5a-cholesta-8-en-3b-ol, 5alpha-cholesta-7,24-dien-3beta-ol, 7-dehydrodesmosterol, cholesta-5,7-dien-3beta-ol, desmosterol, lanosterol; cholesterol [PMID 6833883, 11519011, 17015489, 17984220, 18216769, 19520779 and 2 more]; 5alpha-cholest-8-en-3beta-ol [PMID 11519011, 14404284, 17984220, 19520779, 19520780, 26114596]; 5alpha-cholest-7-en-3beta-ol [PMID 3037232, 11519011, 17984220, 19520779, 19520780]; 24,25-dihydrolanosterol [PMID 1577721, 3356951, 3746668, 14404284, 23050906, 24095826].
- EBP controls production of cholesterol; 5alpha-cholesta-7,24-dien-3beta-ol [PMID 2422166, 9894009, 10391218, 10391219, 12133002]; 5alpha-cholest-8-en-3beta-ol [PMID 11111101].
- FDFT1 controls production of squalene [PMID 1318747, 7864626, 10896663].
- Each of FDPS, GGPS1 controls production of geranyl diphosphate [PMID 9741684, 10026212, 16684881, 33246356]; 2-trans,6-trans-farnesyl diphosphate.
- HMGCR controls production of Coenzyme A, mevalonic acid.
- HMGCS2 controls production of Coenzyme A; (3S)-3-hydroxy-3-methylglutaryl-CoA [PMID 1358203, 7893153, 11479731].
- HSD17B7 controls production of 4alpha-methylzymosterol [PMID 12829805].
- IDI1 controls production of prenyl diphosphate [PMID 8806705]; isopentenyl diphosphate.
- LIPA controls production of cholesteryl ester, water.
- LSS controls production of lanosterol [PMID 5918048, 8593458, 14766201, 17925399, 17925400, 18830876 and 1 more].
- MSMO1 controls production of 4a-Carboxy-4b-methyl-5a-cholesta-8,24-dien-3b-ol.
- MVD controls production of isopentenyl diphosphate.
- MVK controls production of (R)-5-phosphomevalonic acid.
- NSDHL controls production of 3-Keto-4-methylzymosterol.
- PMVK controls production of (R)-5-diphosphomevalonic acid [PMID 6833883, 11111079, 14729858, 16519518, 17015489, 18216769].
- SC5D controls production of 5alpha-cholest-7-en-3beta-ol; cholesta-5,7-dien-3beta-ol [PMID 10344195, 10786622, 12189593, 12812989, 14404284, 26114596].
- SOAT1 controls production of water; cholesteryl ester [PMID 8049197, 8407899, 9756920, 10438503, 11584272, 15850387 and 2 more].
- SQLE controls production of (S)-2,3-epoxysqualene [PMID 10666321].
- TM7SF2 controls production of 14-demethyllanosterol [PMID 12618959, 16784888].
- Coenzyme A reacts with acetoacetyl-CoA.
- acetoacetyl-CoA reacts with acetyl-CoA, water.
- acetyl-CoA reacts with water.
- hexadecanoic acid reacts with cholesterol.
- prenyl diphosphate reacts with isopentenyl diphosphate.
- isopentenyl diphosphate reacts with geranyl diphosphate.

Genes (23): ACAT1, ACAT2, CYP51A1, DHCR24, EBP, FDFT1, FDPS, GGPS1, HMGCR, HMGCS2, HSD17B7, IDI1, LIPA, LSS, MSMO1, MVD, MVK, NSDHL, PMVK, SC5D, SOAT1, SQLE, TM7SF2
Small molecules (35): (3S)-3-hydroxy-3-methylglutaryl-CoA; (R)-5-diphosphomevalonic acid; (R)-5-phosphomevalonic acid; (S)-2,3-epoxysqualene; 14-demethyllanosterol; 2-trans,6-trans-farnesyl diphosphate; 24,25-dihydrolanosterol; 3-Keto-4-methylzymosterol; 4,4-Dimethyl-5a-cholesta-8-en-3b-ol; 4,4-dimethyl-5alpha-cholesta-8,14,24-trien-3beta-ol; 4a-Carboxy-4b-methyl-5a-cholesta-8,24-dien-3b-ol; 4alpha-methylzymosterol; 5alpha-cholest-7-en-3beta-ol; 5alpha-cholest-8-en-3beta-ol; 5alpha-cholesta-7,24-dien-3beta-ol; 7-dehydrodesmosterol; 8-Dehydrocholesterol; Coenzyme A; acetoacetyl-CoA; acetyl-CoA; calciol; cholesta-5,7-dien-3beta-ol; cholesterol; cholesteryl ester; desmosterol; formic acid; geranyl diphosphate; hexadecanoic acid; isopentenyl diphosphate; lanosterol; mevalonic acid; prenyl diphosphate; squalene; water; zymosterol

Pathway: Risedronate Action Pathway